Relations of Homo sapiens KCNJ6 in HumanCyc, through Pathway Commons
Pathway Commons derived these pairs by rule from the database's reactions. Any PMIDs belong to those reactions, and may not test the pair.

KCNJ6 catalyses a step that follows the step catalysed by SLC24A1.
KCNJ6 catalyses a step that precedes the step catalysed by SLC24A1.
KCNJ6 controls transport of the chemical potassium(1+) [PMID 9023774, 9230439, 9452476, 9831708, 10025409, 10219239 and 51 more].